Organism: Homo sapiens

Complexes listed under this subunit:
- MYOD/E2-2: MYOD1, [this subunit] [SIGNOR]
- [this subunit], TWIST1, ALX4 [PDB; PDB:8osb]
- [this subunit] x8 [PDB; PDB:6od5, PDB:6od3, PDB:6od4]

Subunit: TCF4